Clec4b2 (MGI:MGI:3588267)
GO-CAM causal activity model. Organism: Mus musculus.

Annotated activities:
- Clec4b2 acts causally upstream of or within positive regulation of antigen processing and presentation [PMID 19786536]
Other statements:
- Clec4b2 (located in external side of plasma membrane (part of dendritic cell)) [PMID 19786536]